Relations of Homo sapiens PISD in KEGG, through Pathway Commons
These relations were computed from reaction records, so a cited paper may support only one of the underlying steps.

PISD catalyses a step that follows the step catalysed by ENPP2; PIGG; SRR.
PISD catalyses a step that precedes the step catalysed by PIGG; SARS1; SARS2; SDS; SRR.